MNXR198094: UDP-N-acetyl-D-galactosamine:D-galactosyl-1,4-D-galactosyl-1,4--D-glucosylceramide beta-N-acetyl-D-galactosaminyltransferase

Reaction: UDP-N-acetyl-alpha-D-galactosamine + alpha-D-Galactosyl-(1->4)-beta-D-galactosyl-(1->4)-beta-D-glucosyl-(1<->1)-ceramide = UDP + a globoside Gb4Cer (d18:1(4E))
Not balanced or not checked.
Compounds:
- UDP-N-acetyl-alpha-D-galactosamine (MNXM1100890; chebi:67138), C17H25N3O17P2, charge -2, SMILES CC(=O)N[C@H]1[C@@H](OP(=O)([O-])OP(=O)([O-])OC[C@H]2O[C@@H](N3C=CC(=O)NC3=O)[C@H](O)[C@@H]2O)O[C@H](CO)[C@H](O)[C@@H]1O
- alpha-D-Galactosyl-(1->4)-beta-D-galactosyl-(1->4)-beta-D-glucosyl-(1<->1)-ceramide (MNXM1371199; keggC:C04737), C37H66NO18*, charge 0, SMILES [*]C(=O)N[C@@H](CO[C@@H]1O[C@H](CO)[C@@H](O[C@@H]2O[C@H](CO)[C@H](O[C@H]3O[C@H](CO)[C@H](O)[C@H](O)[C@H]3O)[C@H](O)[C@H]2O)[C@H](O)[C@H]1O)[C@H](O)/C=C/CCCCCCCCCCCCC
- UDP (MNXM1102128; chebi:58223), C9H11N2O12P2, charge -3, SMILES O=C1C=CN([C@@H]2O[C@H](COP(=O)([O-])OP(=O)([O-])[O-])[C@@H](O)[C@H]2O)C(=O)N1
- a globoside Gb4Cer (d18:1(4E)) (MNXM1104521; chebi:18259), C45H79N2O23*, charge 0, SMILES [*]C(=O)N[C@@H](CO[C@@H]1O[C@H](CO)[C@@H](O[C@@H]2O[C@H](CO)[C@H](O[C@H]3O[C@H](CO)[C@H](O)[C@H](O[C@@H]4O[C@H](CO)[C@H](O)[C@H](O)[C@H]4NC(C)=O)[C@H]3O)[C@H](O)[C@H]2O)[C@H](O)[C@H]1O)[C@H](O)/C=C/CCCCCCCCCCCCC
EC numbers: 2.4.1.79 (globotriaosylceramide 3-beta-N-acetylgalactosaminyltransferase)

The same reaction in each source database:
- KEGG R05631 (UDP-N-acetyl-D-galactosamine:D-galactosyl-1,4-D-galactosyl-1,4--D-glucosylceramide beta-N-acetyl-D-galactosaminyltransferase): UDP-N-acetyl-D-galactosamine + alpha-D-Galactosyl-(1->4)-beta-D-galactosyl-(1->4)-beta-D-glucosyl-(1<->1)-ceramide <=> UDP + Globoside
